Reaction: H2O + Adenosine <-> NH3 + Inosine (SABIO-RK)

Gallus gallus: adenosine deaminase (EC 3.5.4.4), ADA2 (P84520). Source: Adenosine deaminase 2 from chicken liver: purification, characterization, and N-terminal amino acid sequence (PMID 14990221).
  - Adenosine + H2O => Inosine + NH3; tissue liver; pH 7.4, 37 °C; Km(Adenosine) 0.000144 M, concentration(Adenosine) 0 to 0.003 M
  - H2O + Adenosine => NH3 + Inosine; tissue liver; inhibited by Deoxycoformycin
Helicobacter pylori: adenosine deaminase (EC 3.5.4.4), HP_0267 (O25046). Source: Biochemical Characterization of Hypothetical Proteins from Helicobacter pylori (PMID 23825549).
  - Adenosine + H2O => Inosine + NH3; rate law Michaelis-Menten; pH 7.5, 30 °C; kcat/Km(Adenosine) 5.73e+04 M^-1 s^-1, concentration(unknown compound) 1.2e-08 M, Km(Adenosine) 0.00032 ± 0.00019 M, concentration(Adenosine) 0 to 0.002 M, kcat 18.35 ± 2.517 s^-1, Vmax 0.0005625 ± 6.65e-05 M s^-1
  - H2O + Adenosine => NH3 + Inosine; rate law Michaelis-Menten; recombinant; pH 7.6, 25 °C; kcat/Km(Adenosine) 4280 M^-1 s^-1, concentration(unknown compound) 9e-08 M, Vmax 5e-07 ± 1.667e-08 M s^-1, Km(Adenosine) 0.00129 ± 0.00024 M, concentration(Adenosine) 0 to 0.001 M, kcat 5.517 ± 0.1667 s^-1
Homo sapiens: adenosine deaminase (EC 3.5.4.4), ADA (P00813). Source: Crystal structure of Plasmodium falciparum adenosine deaminase reveals a novel binding pocket for inosine (PMID 31002765).
  - Adenosine + H2O => Inosine + NH3; cofactor Zn2+; recombinant; kcat 80.04 ± 4.8 s^-1, Km(Adenosine) 2.064e-05 ± 3.82e-06 M, kcat/Km(Adenosine) 3.88e+06 M^-1 s^-1, concentration(Adenosine) 5e-06 to 0.00015 M
  - H2O + Adenosine => Inosine + NH3; cofactor Zn2+; recombinant; kcat/Km(Adenosine) 2.36e+06 M^-1 s^-1, concentration(Adenosine) 5e-06 to 0.00015 M, kcat 40.71 ± 1.45 s^-1, Km(Adenosine) 1.728e-05 ± 1.47e-06 M
  - H2O + Adenosine => NH3 + Inosine; cofactor Zn2+
  - H2O + Adenosine => Inosine + NH3; cofactor Zn2+
Homo sapiens: adenosine deaminase (EC 3.5.4.4), ADA (P00813). Source: Adenosine metabolism in human erythrocytes (PMID 5559973).
  - Adenosine + H2O => NH3 + Inosine; tissue erythrocyte; rate law Michaelis-Menten; pH 5.8, 37 °C; Vmax 9.2e-05 mol s^-1 g^-1, concentration(Adenosine) 0 to 0.00016 M, Km(Adenosine) 4e-05 M, concentration(unknown compound) 2 mg/ml
Homo sapiens: adenosine deaminase (EC 3.5.4.4), LACC1 (Q8IV20). Source: FAMIN Is a Multifunctional Purine Enzyme Enabling the Purine Nucleotide Cycle (PMID 31978345).
  - Adenosine + H2O => NH3 + Inosine
Mus musculus: adenosine deaminase (EC 3.5.4.4), Ada (P03958). Source: Site-directed mutagenesis of active site glutamate-217 in mouse adenosine deaminase (PMID 8634299).
  - H2O + Adenosine => Inosine + NH3; rate law Michaelis-Menten; recombinant; pH 7.2, 25 °C; Km(Adenosine) 1.9e-05 ± 4e-06 M, kcat/Km(Adenosine) 1.3e+07 ± 1e+06 M^-1 s^-1, concentration(unknown compound) 1.4e-10 M, kcat 250 ± 30 s^-1
  - Adenosine + H2O => Inosine + NH3; kcat/Km(Adenosine) 1.9e+04 ± 3000 M^-1 s^-1, kcat 0.357 ± 0.006 s^-1, Km(Adenosine) 1.9e-05 ± 3e-06 M, concentration(Enzyme) 2e-07 M
  - H2O + Adenosine => Inosine + NH3; concentration(Enzyme) 2e-07 M, kcat/Km(Adenosine) 4000 ± 1000 M^-1 s^-1, kcat 0.075 ± 0.004 s^-1, Km(Adenosine) 2e-05 ± 5e-06 M
  - Adenosine + H2O => Inosine + NH3; Km(Adenosine) 3.1e-05 ± 1e-06 M, kcat 0.085 ± 0.006 s^-1, kcat/Km(Adenosine) 2700 ± 100 M^-1 s^-1, concentration(Enzyme) 2e-07 M
  - Adenosine + H2O => Inosine + NH3; inhibited by Purine nucleoside; rate law Competitive inhibition; recombinant; pH 7.2, 25 °C; Ki(Purine nucleoside) 9e-06 ± 2e-06 M
Plasmodium falciparum: adenosine deaminase (EC 3.5.4.4), ADA (Q8IJA9). Source: Crystal structure of Plasmodium falciparum adenosine deaminase reveals a novel binding pocket for inosine (PMID 31002765).
  - H2O + Adenosine => Inosine + NH3; cofactor Zn2+; recombinant; Km(Adenosine) 1.784e-05 ± 1.26e-06 M, kcat 4.1 ± 0.42 s^-1, kcat/Km(Adenosine) 2.3e+05 M^-1 s^-1, concentration(Adenosine) 5e-06 to 0.00015 M
  - Adenosine + H2O => Inosine + NH3; cofactor Zn2+
  - H2O + Adenosine => Inosine + NH3; cofactor Zn2+
  - H2O + Adenosine => NH3 + Inosine; cofactor Zn2+
  - Adenosine + H2O => NH3 + Inosine; cofactor Zn2+
  - H2O + Adenosine => NH3 + Inosine; inhibited by Hypoxanthine; cofactor Zn2+
Thermotoga maritima: adenosine deaminase (EC 3.5.4.4), mtaD (Q9X034). Source: Structure-based activity prediction for an enzyme of unknown function (PMID 17603473).
  - H2O + Adenosine => NH3 + Inosine; rate law Michaelis-Menten; recombinant; pH 8, 30 °C; kcat/Km(Adenosine) 9200 M^-1 s^-1, Km(Adenosine) 0.00025 ± 4e-05 M, kcat 2.3 ± 0.2 s^-1
Xenopus laevis: adenosine deaminase (EC 3.5.4.4).
  - H2O + Adenosine => NH3 + Inosine; recombinant; pH 6.8, 37 °C; Km(Adenosine) 0.00026 M
  - Adenosine + H2O => NH3 + Inosine; recombinant; pH 6.8, 37 °C; Km(Adenosine) 0.00026 M